Automatic matches of the figure's words to Homo sapiens gene names (unchecked): MUL1, UBXN7, ELOB, ELOC, CUL2, VHL, RBX1

Caption: Schematic diagram of the proposed new pathway that operates upstream of the CRL2VHL complex and involves the UBXN7 cofactor protein and its regulation by mitochondrial MUL1 E3 ligase. MUL1 ligase, through constant K48-linked polyubiquitination, maintains a steady low level of UBXN7 protein that is able to act as cofactor in assembling the active CRL2VHL complex necessary for the regulation of HIF-1α during normoxia. When MUL1 becomes inactive or its activity is compromised, it leads to high levels of UBXN7 protein that function as an inhibitor of the CRL2VHL complex. Without an active CRL2VHL complex HIF-1α protein accumulates and drives glycolysis under normoxia. MUL1 protein levels are regulated by K48-autoubiquitination as well as by the action of the mitochondrial Omi/HtrA2 protease.
Paper: Mitochondrial MUL1 E3 ubiquitin ligase regulates Hypoxia Inducible Factor (HIF-1α) and metabolic reprogramming by modulating the UBXN7 cofactor protein. Lucia Cilenti, et al. Sci Rep. 2020;10:1609. PMC6994496, F7
Pathway figure: Proposed new pathway that operates upstream of the CRL2VHL complex and involves the UBXN7 cofactor protein and its regulation by mitochondrial MUL1 E3 ligase
